EC 3.2.1.20: alpha-glucosidase (BRENDA) (part 15 of 27)
Reaction: Hydrolysis of terminal, non-reducing (1->4)-linked alpha-D-glucose residues with release of D-glucose

KM (continued):
- 1.91 mM for maltose; Hordeum vulgare [Im 1995]
- 1.91 mM for maltose (catalytic subunit ctMGAMN20, pH and temperature not specified in the publication); Homo sapiens [Jones 2011]
- 10 mM for maltose; Homo sapiens [Koster 1977]
- 10 mM for maltotriose (pH 5.5, 35°C); Apis mellifera [Nishimoto 2001]
- 10 mM for sucrose (alpha-glucosidase III); Drosophila melanogaster [Tanimura 1979]
- 10.04 mM for 3-O-alpha-D-glucopyranosyl-D-fructose; Erwinia rhapontici [Hall 2009]
- 10.2 mM for sucrose; Bacillus subtilis [Schönert 1998]
- 10.5 mM for 4-nitrophenyl 3-deoxy-alpha-D-glucopyranoside (pH 4.5, 37°C, wild-type enzyme); Aspergillus niger [Ogawa 2006]
- 10.5 mM for nigerose; Bacillus sp. (in: Bacteria) [Nakao 1994]
- 10.8 mM for maltose; Bacillus sp. (in: Bacteria) [Nakao 1994]
- 10.8 mM for sucrose; Quesada gigas [Fonseca 2010]
- 10.9 mM for maltose (pH 4.0, 80°C); Sulfurisphaera tokodaii [Park 2013]
- 100 mM for maltose (alpha-glucosidase III); Saccharomyces cerevisiae [Matsusaka 1977]
- 11 mM for maltooctaose; Aspergillus niger [Kita 1991]
- 11 mM for maltose (pH 5.5, 35°C); Apis mellifera [Nishimoto 2001]
- 11.11 mM for p-nitrophenyl-alpha-D-glucopyranoside; Homo sapiens [Chadalavada 1997]
- 11.5 mM for 4-nitrophenyl beta-D-glucopyranoside; Lactobacillus acidophilus [Li 1983]
- 11.6 mM for 4-nitrophenyl 3-deoxy-alpha-D-glucopyranoside (pH 4.5, 37°C, recombinant enzyme); Aspergillus niger [Ogawa 2006]
- 11.7 mM for turanose (alpha-glucosidase II); Saccharomyces cerevisiae [Matsusaka 1977]
- 11.8 mM for amylose (alpha-glucosidase IIb); Sus scrofa [Suzuki 1985a]
- 12 mM for maltose; Thermomonospora curvata [Janda 1997]
- 12 mM for nigerose; Aspergillus niger [Kita 1991]
- 13 mM for 4-nitrophenyl alpha-D-glucopyranoside (pH 5.5, 35°C); Apis mellifera [Nishimoto 2001]
- 13 mM for isomaltose; Equus caballus [Giudicelli 1980]
- 13 mM for isomaltose (alpha-glucosidase I); Oryza sativa [Matsui 1988]
- 13.1 mM for sucrose (alpha-glucosidase I); Drosophila melanogaster [Tanimura 1979]
- 13.3 mM for maltose (pH 5.5, 37°C, isozyme MG4); Camelus dromedarius [Mohamed 2007]
- 13.3 mM for maltotriose; Bacillus sp. (in: Bacteria) [Nakao 1994]
- 14 mM for isomaltose; Zea mays [Matsui 1981]
- 14 mM for isomaltose (pH 4.5, 35°C); Schizosaccharomyces pombe [Okuyama 2005]
- 14 mM for maltopentaose (pH 4.5, 35°C); Schizosaccharomyces pombe [Okuyama 2005]
- 14 mM for maltose (pH 7.0, 30°C); Bacillus thuringiensis serovar kurstaki [Rowe 2004]
- 14.3 mM for maltose (alpha-glucosidase II); Saccharomyces cerevisiae [Matsusaka 1977]
- 14.3 mM for maltotriose (alpha-glucosidase III); Saccharomyces cerevisiae [Matsusaka 1977]
- 14.3 mM for Phenyl alpha-maltoside (alpha-glucosidase III); Saccharomyces cerevisiae [Matsusaka 1977]
- 15 mM for maltohexaose; Apis mellifera [Kimura 1990]
- 15.1 mM for maltoheptaose (pH 6.8, 30°C, recombinant enzyme); Solanum tuberosum [Taylor 2001]
- 15.3 mM for sucrose (recombinant enzyme, pH 5.5, 37°C); Apis cerana indica [Kaewmuangmoon 2013]
- 15.4 mM for starch; Homo sapiens [Chadalavada 1997]
- 16 mM for maltotetraose (pH 5.5, 35°C); Apis mellifera [Nishimoto 2001]
- 16.55 mM for maltotetraose; Caldanaerobacter subterraneus subsp. tengcongensis MB4 [Zhou 2009]
- 16.6 mM for maltose; Saccharomyces pastorianus [Needleman 1978]
- 16.6 mM for sucrose (alpha-glucosidase II); Saccharomyces cerevisiae [Matsusaka 1977]
- 17 mM for maltose (pH 7.0, 55°C); Geobacillus thermodenitrificans [Ezeji 2006]
- 17 mM for trehalose (site-specific mutant of HB27 alpha-glucosidase, Vmax: 46 micromol/min mg); Thermus thermophilus HB27 [Alarico 2008]
- 17.3 mM for isomaltose (pH 4.0, 80°C); Sulfurisphaera tokodaii [Park 2013]
- 18.6 mM for sucrose; Dysdercus peruvianus [Silva 1995]
- 19 mM for kojibiose (pH 4.5, 35°C); Schizosaccharomyces pombe [Okuyama 2005]
- 19 mM for maltohexaose; Dysdercus peruvianus [Silva 1995]
- 2 mM for 4-nitrophenyl alpha-D-glucopyranoside (pH 4.5, 85°C, recombinant enzyme); Saccharolobus solfataricus [Ernst 2006]
- 2 mM for maltose; Homo sapiens [Chadalavada 1997]
- 2 mM for maltose (alpha-glucosidase II); Oryza sativa [Takahashi 1971]
- 2 mM for maltose (isozyme 2, pH 5.5, 37°C); Trichomonas vaginalis [Ter Kuile 2000]
- 2 mM for maltotetraose; Apis mellifera [Kimura 1990]
- 2 mM for maltotetraose (alpha-glucosidase I); Oryza sativa [Matsui 1988]
- 2 mM for maltotriose; Homo sapiens [Chadalavada 1997]
- 2-3 mM for phenyl alpha-D-glucoside (pH 5.5, 35°C); Apis mellifera [Nishimoto 2001]
- 2.06 mM for 4-nitrophenyl alpha-D-glucopyranosyl-1,4-alpha-D-glucopyranoside (pH 5.8, 34°C); Aplysia fasciata [Andreotti 2006]
- 2.1 mM for 4-methylumbelliferyl-alpha-glucoside (recombinant enzyme); Homo sapiens [Fuller 1995]
- 2.1 mM for maltotetraose (alpha-glucosidase II); Oryza sativa [Matsui 1988]
- 2.12 mM for maltose (immobilized enzyme entrapped in agar, pH not specified in the publication, temperature not specified in the publication); Bacillus licheniformis [Nawaz 2015]
- 2.13 mM for maltose (hydrolysis, alpha-glucosidase II); Rattus norvegicus [Muto 1990]
- 2.2 mM for maltose; Hordeum vulgare [Frandsen 2000]
- 2.2 mM for maltotriose (alpha-glucosidase II); Oryza sativa [Matsui 1988]
- 2.2 mM for panose (alpha-glucosidase I); Oryza sativa [Matsui 1988]
- 2.22 mM for maltose (extracellular enzyme); Aspergillus niger [Rudick 1979]
- 2.33 mM for maltopentaose (pH 4.0, 80°C); Sulfurisphaera tokodaii [Park 2013]
- 2.35 mM for maltopentaose; Homo sapiens [Chadalavada 1997]
- 2.37 mM for maltotetraose; Hordeum vulgare [Im 1995]
- 2.4 mM for isomaltose; Bacillus sp. (in: Bacteria) [Nakao 1994]
- 2.4 mM for maltopentaose; Zea mays [Matsui 1981]
- 2.4 mM for maltose (alpha-glucosidase I and alpha-glucosidase II); Oryza sativa [Matsui 1988]
- 2.4 mM for maltotetraose (pH 5.0, 37°C); Mortierella alliacea [Tanaka 2002]
- 2.4 mM for nigerose (alpha-glucosidase II); Oryza sativa [Matsui 1988]
- 2.4 mM for sucrose; Apis cerana japonica [Wongchawalit 2006]
- 2.5 mM for maltose; Tetrahymena pyriformis [Banno 1985]
- 2.52 mM for 6-O-alpha-D-glucopyranosyl-D-fructofuranoside; Erwinia rhapontici [Hall 2009]
- 2.523 mM for maltose (alpha-glucosidase II); Oryza sativa [Yamasaki 1985a]
- 2.6 mM for maltopentaose; Dysdercus peruvianus [Silva 1995]
- 2.6 mM for maltotriose (at pH 6.5 and 65°C); Bifidobacterium longum subsp. Longum [Kim 2017]
- 2.61 mM for maltotriose (alpha-glucosidase IIb); Sus scrofa [Suzuki 1985a]
- 2.7 mM for maltose (37°C); Homo sapiens [Quezada-Calvillo 2007b]
- 2.7 mM for maltotriose (pH 5.0, 37°C); Mortierella alliacea [Tanaka 2002]
- 2.7 mM for p-nitrophenyl alpha-D-glucopyranoside; Equus caballus [Giudicelli 1980]
- 2.71 mM for maltose (pH 5.5, 42°C); Phaffia rhodozyma [Marin 2006]
- 2.78 mM for maltotetraose (pH 4.0, 80°C); Sulfurisphaera tokodaii [Park 2013]
- 2.8 mM for maltopentaose (pH 5.0, 37°C); Mortierella alliacea [Tanaka 2002]
- 2.8 mM for nigerose (alpha-glucosidase I); Oryza sativa [Matsui 1988]
- 2.8 mM for Phenyl alpha-maltoside (alpha-glucosidase II); Saccharomyces cerevisiae [Matsusaka 1977]
- 2.8 mM for starch (soluble substrate, pH 5.0, 50°C); Purpureocillium lilacinum [Kobayashi 2003]
- 2.823 mM for Phenyl alpha-maltoside; Mucor racemosus [Yamasaki 1977c]
- 2.9 mM for maltohexaose (pH 5.0, 37°C); Mortierella alliacea [Tanaka 2002]
- 2.9 mM for phenyl alpha-glucoside (alpha-glucosidase I); Saccharomyces cerevisiae [Matsusaka 1977]
- 2.92 mM for maltopentaose; Hordeum vulgare [Im 1995]
- 2.95 mM for isomaltose; Thermoanaerobacter thermohydrosulfuricus [Saha 1991]
- 2.98 mM for maltose (transglucosylation, alpha-glucosidase I); Rattus norvegicus [Muto 1990]
- 2.99 mM for 4-nitrophenyl alpha-D-glucopyranoside (pH 7.0, 40°C); Alkalihalophilus pseudofirmus [Wang 2017b]
- 20 mM for isomaltose (alpha-glucosidase II); Oryza sativa [Matsui 1988]
- 20 mM for maltose (pH 5.5, 37°C, isozyme MG6); Camelus dromedarius [Mohamed 2007]
- 20 mM for nigerose (alpha-glucosidase II); Saccharomyces cerevisiae [Matsusaka 1977]
- 21 mM for maltoheptaose; Dysdercus peruvianus [Silva 1995]
- 22 mM for soluble starch (recombinant enzyme, pH 5.5, 37°C); Apis cerana indica [Kaewmuangmoon 2013]
- 22.11 mM for 1-O-alpha-D-glucopyranosyl-beta-D-fructofuranoside; Erwinia rhapontici [Hall 2009]
- 22.3 mM for isomaltose (recombinant enzyme, pH 5.5, 37°C); Apis cerana indica [Kaewmuangmoon 2013]
- 25 mM for kojibiose; Apis mellifera [Kimura 1990]
- 25 mM for maltotetraose (recombinant enzyme, pH 5.5, 37°C); Apis cerana indica [Kaewmuangmoon 2013]
- 25 mM for turanose; Dysdercus peruvianus [Silva 1995]
- 26 mM for maltose; Dysdercus peruvianus [Silva 1995]
- 26.7 mM for maltotriose (recombinant enzyme, pH 5.5, 37°C); Apis cerana indica [Kaewmuangmoon 2013]
- 28.6 mM for isomaltose (alpha-glucosidase I); Saccharomyces cerevisiae [Matsusaka 1977]
- 29.6 mM for isomaltose (at pH 6.5 and 65°C); Bifidobacterium longum subsp. Longum [Kim 2017]
- 3 mM for maltose; Levilactobacillus brevis [De Cort 1994]
- 3 mM for p-nitrophenyl-alpha-D-glucoside (enzyme immobilized on epoxy carrier); Thermococcus sp. [Piller 1996]
- 3 mM for phenyl-alpha-D-glucopyranoside; Parageobacillus thermoglucosidasius [Suzuki 1976]
- 3.1 mM for maltotetraose; Homo sapiens [Chadalavada 1997]
- 3.11 mM for maltotriose (pH 4.0, 80°C); Sulfurisphaera tokodaii [Park 2013]
- 3.18 mM for 4-nitrophenyl alpha-D-glucopyranoside (pH 4.0, 80°C); Sulfurisphaera tokodaii [Park 2013]
- 3.2 mM for isomaltose; Parageobacillus thermoglucosidasius [Suzuki 1976]
- 3.2 mM for maltopentaose; Aspergillus niger [Kita 1991]
- 3.2 mM for p-nitrophenyl-alpha-D-glucoside; Saccharolobus solfataricus [Rolfsmeier 1995]
- 3.2 mM for trehalose; Bacillus sp. (in: Bacteria) [Nakao 1994]
- 3.27 mM for maltoheptaose; Quesada gigas [Fonseca 2010]
- 3.3 mM for nigerose; Equus caballus [Giudicelli 1980]
- 3.33 mM for maltose (alpha-glucosidase IIb); Sus scrofa [Suzuki 1985a]
- 3.4 mM for maltohexaose; Zea mays [Matsui 1981]
- 3.47 mM for maltose; Beta vulgaris [Yamasaki 1991]
- 3.5 mM for maltose (pH 5.0, 37°C); Mortierella alliacea [Tanaka 2002]
- 3.6 mM for p-aminophenyl alpha-D-glucoside; Dysdercus peruvianus [Silva 1995]
- 3.6 mM for phenyl alpha-glucoside (alpha-glucosidase III); Saccharomyces cerevisiae [Matsusaka 1977]
- 3.62 mM for maltohexaose; Quesada gigas [Fonseca 2010]
- 3.7 mM for maltotetraose (pH 6.8, 30°C, recombinant enzyme); Solanum tuberosum [Taylor 2001]
- 3.7 mM for starch; Oryctolagus cuniculus [Pereira 1989]
- 3.8 mM for maltoheptaose; Zea mays [Matsui 1981]
- 3.9 mM for phenyl alpha-glucoside (pH 4.5, 37°C); Panicum miliaceum [Yamasaki 2005]
- 3.99 mM for maltopentaose; Quesada gigas [Fonseca 2010]
- 30 mM for glycogen; Homo sapiens [Chadalavada 1997]
- 30 mM for maltoheptaose; Apis mellifera [Kimura 1990]
- 30 mM for sucrose (pH 5.5, 35°C); Apis mellifera [Nishimoto 2001]
- 30.3 mM for turanose (alpha-glucosidase III); Saccharomyces cerevisiae [Matsusaka 1977]
- 31 mM for turanose (pH 5.5, 35°C); Apis mellifera [Nishimoto 2001]
- 33 mM for isomaltose; Tetrahymena pyriformis [Banno 1985]
- 33 mM for maltohexaose (pH 6.8, 30°C, recombinant enzyme); Solanum tuberosum [Taylor 2001]
- 33 mM for maltooctaose; Apis mellifera [Kimura 1990]
- 33 mM for maltose (alpha-glucosidase 3); Pisum sativum [Beers 1990]
- 34.5 mM for maltose (pH 6.8, 30°C, recombinant enzyme); Solanum tuberosum [Taylor 2001]
- 3640 mM for soluble starch (pH 4.5, 37°C); Panicum miliaceum [Yamasaki 2005]
- 37 mM for methyl-alpha-D-glucopyranoside; Parageobacillus thermoglucosidasius [Suzuki 1976]
- 4 mM for phenyl alpha-glucoside (alpha-glucosidase I); Oryza sativa [Matsui 1988]
- 4.1 mM for isomaltose (site-specific GK24 alpha-glucosidase mutant, Vmax: 162 micromol/min mg); Thermus thermophilus HB27 [Alarico 2008]
- 4.1 mM for isomaltulose; Bacillus sp. (in: Bacteria) [Nakao 1994]
- 4.2 mM for 4-nitrophenyl alpha-D-glucoside (recombinant enzyme, pH 5.5, 37°C); Apis cerana indica [Kaewmuangmoon 2013]
- 4.2 mM for Phenyl alpha-maltoside; Zea mays [Matsui 1981]
- 4.2 mM for sucrose; Apis mellifera [Kimura 1990]
- 4.25 mM for isomaltose (pH 5.5, 80°C); Thermoplasma acidophilum [Seo 2011]
- 4.3 mM for malto-oligosaccharides (pH 7.0, 30°C); Bacillus thuringiensis serovar kurstaki [Rowe 2004]
- 4.3 mM for maltodextrin (DP = 17); Aspergillus niger [Kita 1991]
- 4.3 mM for maltooctaose; Zea mays [Matsui 1981]
- 4.3 mM for maltose (catalytic subunit ntMGAM, pH and temperature not specified in the publication); Homo sapiens [Jones 2011]
- 4.4 mM for maltohexaose (pH 4.0, 80°C); Sulfurisphaera tokodaii [Park 2013]
- 4.58 mM for maltotriose; Caldanaerobacter subterraneus subsp. tengcongensis MB4 [Zhou 2009]
- 4.6 mM for kojibiose; Aspergillus niger [Kita 1991]
- 4.7 mM for maltopentaose (pH 6.8, 30°C, recombinant enzyme); Solanum tuberosum [Taylor 2001]
- 4.9 mM for maltoheptaose (pH 5.0, 37°C); Mortierella alliacea [Tanaka 2002]
- 4.9 mM for maltohexaose; Aspergillus niger [Kita 1991]
- 4.9 mM for phenyl alpha-glucoside (pH 4.5, 35°C); Schizosaccharomyces pombe [Okuyama 2005]
- 4.9 mM for trehalose (wild-type, Vmax: 333 micromol/min mg); Thermus thermophilus HB27 [Alarico 2008]
- 43 mM for maltohexaose (pH 4.5, 35°C); Schizosaccharomyces pombe [Okuyama 2005]
- 43.5 mM for maltose (at pH 6.5 and 65°C); Bifidobacterium longum subsp. Longum [Kim 2017]
- 44 mM for nigerose (pH 5.5, 35°C); Apis mellifera [Nishimoto 2001]
- 5 mM for 4-nitrophenyl alpha-D-glucopyranoside (pH 3.0, 50°C, wild-type enzyme); Ferroplasma acidiphilum [Ferrer 2005]
- 5 mM for panose; Zea mays [Matsui 1981]
- 5.09 mM for maltoheptaose (pH 4.0, 80°C); Sulfurisphaera tokodaii [Park 2013]
- 5.2 mM for amylose (DP = 13); Zea mays [Matsui 1981]
- 5.2 mM for isomaltose (wild-type, Vmax: 357 micromol/min mg); Thermus thermophilus HB27 [Alarico 2008]
- 5.2 mM for maltose; Pyrococcus furiosus [Constantino 1990]
- 5.2 mM for maltotriose; Levilactobacillus brevis [De Cort 1994]
- 5.3 mM for maltoheptaose; Aspergillus niger [Kita 1991]
- 5.3 mM for sucrose; Bacillus sp. (in: Bacteria) [Nakao 1994]
- 5.31 mM for 5-O-alpha-D-glucopyranosyl-D-fructose; Erwinia rhapontici [Hall 2009]
- 5.32 mM for isomaltose; Hordeum vulgare [Im 1995]
- 5.44 mM for maltohexaose; Hordeum vulgare [Im 1995]
- 5.46 mM for maltose; Quesada gigas [Fonseca 2010]
- 5.5 mM for maltopentaose; Apis cerana japonica [Wongchawalit 2006]
- 5.5 mM for maltopentaose (pH 5.0, 37°C, alpha-glucosidase I); Apis cerana japonica [Wongchawalit 2006]
- 5.55 mM for maltose; Bacillus cereus [Yamasaki 1974]
- 5.7 mM for maltose (pH 5.8, 34°C); Aplysia fasciata [Andreotti 2006]
- 5.78 mM for panose (pH 4.0, 80°C); Sulfurisphaera tokodaii [Park 2013]
- 50 mM for maltose (wild-type, Vmax: 21 micromol/min mg); Thermus thermophilus HB27 [Alarico 2008]
- 50 mM for methyl-alpha-glucoside (alpha-glucosidase I); Saccharomyces cerevisiae [Matsusaka 1977]
- 55 mM for maltose (site-specific mutant of HB27 alpha-glucosidase, Vmax: 1.9 micromol/min mg); Thermus thermophilus HB27 [Alarico 2008]
- 55 mM for nigerose (pH 4.5, 35°C); Schizosaccharomyces pombe [Okuyama 2005]
- 56 mM for isomaltose (pH 5.5, 35°C); Apis mellifera [Nishimoto 2001]
- 6.2 mM for maltotriose (alpha-glucosidase II); Saccharomyces cerevisiae [Matsusaka 1977]
- 6.3 mM for maltose (pH 4.5, 35°C); Schizosaccharomyces pombe [Okuyama 2005]
- 6.31 mM for maltose; Caldanaerobacter subterraneus subsp. tengcongensis MB4 [Zhou 2009]
- 6.54 mM for 4-Nitrophenyl 2-deoxy-alpha-D-glucopyranoside (pH 4.5, 37°C, wild-type enzyme); Aspergillus niger [Ogawa 2006]
- 6.6 mM for panose (pH 5.5, 80°C); Thermoplasma acidophilum [Seo 2011]
- 6.61 mM for 4-Nitrophenyl 2-deoxy-alpha-D-glucopyranoside (pH 4.5, 37°C, recombinant enzyme); Aspergillus niger [Ogawa 2006]
- 6.7 mM for isomaltotriose; Bacillus sp. (in: Bacteria) [Nakao 1994]
- 6.7 mM for maltose; Sus scrofa [Matsui 1983]
- 6.7 mM for maltotriose (pH 4.5, 35°C); Schizosaccharomyces pombe [Okuyama 2005]
- 6.72 mM for maltopentaose; Caldanaerobacter subterraneus subsp. tengcongensis MB4 [Zhou 2009]
- 6.9 mM for maltotriose (pH 6.8, 30°C, recombinant enzyme); Solanum tuberosum [Taylor 2001]
- 6.9 mM for trehalose (site-specific GK24 alpha-glucosidase mutant, Vmax: 20 micromol/min mg); Thermus thermophilus HB27 [Alarico 2008]
- 62 mM for panose (pH 4.5, 35°C); Schizosaccharomyces pombe [Okuyama 2005]
- 63 mM for maltohexaose (pH 5.5, 35°C); Apis mellifera [Nishimoto 2001]
- 63 mM for maltopentaose (pH 5.5, 35°C); Apis mellifera [Nishimoto 2001]
- 64.9 mM for glycogen (pH 5.5, 85°C, recombinant enzyme); Saccharolobus solfataricus [Rolfsmeier 1998]
- 67 mM for kojibiose (pH 5.5, 35°C); Apis mellifera [Nishimoto 2001]
- 69 mM for maltose (wild-type, Vmax: 11 micromol/min mg); Thermus thermophilus HB27 [Alarico 2008]
- 7.1 mM for maltotetraose (pH 4.5, 35°C); Schizosaccharomyces pombe [Okuyama 2005]
- 7.2 mM for L-ascorbic acid alpha-D-glucoside (alpha-glucosidase I); Rattus norvegicus [Muto 1990]
- 7.3 mM for phenyl alpha-glucoside (alpha-glucosidase II); Oryza sativa [Matsui 1988]
- 7.31 mM for 4-O-alpha-D-glucopyranosyl-D-sorbitol; Erwinia rhapontici [Hall 2009]
- 7.6 mM for maltose; Escherichia coli [Olusanya 1986]
- 7.6 mM for maltotetraose; Dysdercus peruvianus [Silva 1995]
- 7.8 mM for maltotriose; Dysdercus peruvianus [Silva 1995]
- 7.87 mM for maltose; Aspergillus niger [Brizova 1992]
- 7.89 mM for maltoheptaose; Hordeum vulgare [Im 1995]
- 71.4 mM for maltose (alpha-glucosidase III); Saccharomyces cerevisiae [Matsusaka 1977]
- 71.4 mM for sucrose (alpha-glucosidase III); Saccharomyces cerevisiae [Matsusaka 1977]
- 72 mM for maltose (site-specific GK24 alpha-glucosidase mutant, Vmax: 3.4 micromol/min mg); Thermus thermophilus HB27 [Alarico 2008]
- 76 mM for maltoheptaose (pH 4.5, 35°C); Schizosaccharomyces pombe [Okuyama 2005]
- 8 mM for isomaltose; Aspergillus niger [Kita 1991]
- 8 mM for maltopentaose; Apis mellifera [Kimura 1990]
- 8.1 mM for 4-nitrophenyl alpha-D-glucopyranoside (pH 6.8, 30°C, recombinant enzyme); Solanum tuberosum [Taylor 2001]
- 8.2 mM for isomaltose; Pyrococcus furiosus [Constantino 1990]
- 8.2 mM for p-nitrophenyl-alpha-D-glucoside (enzyme immobilized on uncoated controlled glass beads); Thermococcus sp. [Piller 1996]
- 8.3 mM for kojibiose; Equus caballus [Giudicelli 1980]
- 8.5 mM for isomaltose (site-specific mutant of HB27 alpha-glucosidase, Vmax: 286 micromol/min mg); Thermus thermophilus HB27 [Alarico 2008]
- 8.58 mM for 4-O-alpha-D-glucopyranosyl-D-glucopyranose; Erwinia rhapontici [Hall 2009]
- 8.6 mM for p-nitrophenyl-alpha-D-glucoside (enzyme immobilized on alkylamino glass beads); Thermococcus sp. [Piller 1996]
- 8.7 mM for isomaltose (wild-type, Vmax: 250 micromol/min mg); Thermus thermophilus HB27 [Alarico 2008]
- 8.7 mM for kojibiose; Apis cerana japonica [Wongchawalit 2006]
- 8.7 mM for kojibiose (pH 5.0, 37°C, alpha-glucosidase I); Apis cerana japonica [Wongchawalit 2006]
- 8.7 mM for turanose; Bacillus sp. (in: Bacteria) [Nakao 1994]
- 8.9 mM for sucrose (alpha-glucosidase II); Drosophila melanogaster [Tanimura 1979]
- 9.2 mM for L-ascorbic acid alpha-D-glucoside (alpha-glucosidase II); Rattus norvegicus [Muto 1990]
- 9.253 mM for isomaltose; Mucor racemosus [Yamasaki 1977c]
- 9.3 mM for maltotetraose (pH 3.0, 50°C, wild-type enzyme); Ferroplasma acidiphilum [Ferrer 2005]
- 9.76 mM for isomaltose (pH 4.5, 37°C); Panicum miliaceum [Yamasaki 2005]
- 9.9 mM for Phenyl alpha-maltoside (pH 4.5, 35°C); Schizosaccharomyces pombe [Okuyama 2005]
- for amylopectin (0.11 mg/ml); Aspergillus niveus [da Silva 2009]
- for glycogen (0.04 mg/ml); Aspergillus niveus [da Silva 2009]
- for maltose (0.57 mg/ml); Aspergillus niveus [da Silva 2009]
- for starch (0.07 mg/ml); Aspergillus niveus [da Silva 2009]

References:
[Muto 1990] Muto, N.; Nakamura, T.; Yamamoto, I. Enzymatic formation of a nonreducing L-ascorbic acid alpha-glucoside: purification and properties of alpha-glucosidases catalyzing site-specific transglucosylation from rat small intestine (1990), J. Biochem., 107, 222-227.
[Schönert 1998] Schönert, S.; Buder, T.; Dahl, M.K. Identification and enzymatic characterization of the maltose-inducible alpha-glucosidase MalL (sucrase-isomaltase-maltase) of Bacillus subtilis (1998), J. Bacteriol., 180, 2574-2578.
[Pereira 1989] Pereira, B.; Sivakami, S. Neutral maltase/glucoamylase from rabbit renal cortex (1989), Biochem. J., 261, 43-47.
[Matsui 1988] Matsui, H.; Ito, H.; Chiba, S. Low molecular-activity alpha-glucosidase from ungerminated rice seed (1988), Agric. Biol. Chem., 52, 1859-1860.
[Olusanya 1986] Olusanya, O.; Olutiola, P.O. Characterization of maltase from enteropathogenic Escherichia coli (1986), FEMS Microbiol. Lett., 36, 239-244.
[Yamasaki 1985a] Yamasaki, Y.; Konno, H. Three forms of alpha-glucosidase from suspension-cultured rice cells (1985), Agric. Biol. Chem., 49, 3383-3390.
[Suzuki 1985a] Suzuki, Y.; Uchida, K. Multiple forms of alpha-glucosidase from pig duodenum (1985), Agric. Biol. Chem., 49, 1573-1581.
[Banno 1985] Banno, Y.; Nozawa, Y. Purification and characterization of lysosomal alpha-glucosidase secreted by eukaryote Tetrahymena (1985), J. Biochem., 97, 409-418.
[Brizova 1992] Brizova, K.; Kralova, B.; Demnerova, K. Isolation and characterization of alpha-glucosidase from Aspergillus niger (1992), J. Chromatogr., 593, 125-131.
[Li 1983] Li, K.B.; Chan, K.Y. Production and properties of alpha-glucosidase from Lactobacillus acidophilus (1983), Appl. Environ. Microbiol., 46, 1380-1387.
[Matsui 1981] Matsui, H.; Yazawa, I.; Chiba, S. Purification and substrate specificity of sweet corn alpha-glucosidase (1981), Agric. Biol. Chem., 45, 887-894.
[Rudick 1979] Rudick, M.J.; Fitzgerald, Z.E.; Rudick, V.L. Intra- and extracellular forms of alpha-glucosidase from Aspergillus niger (1979), Arch. Biochem. Biophys., 193, 509-520.
[Tanimura 1979] Tanimura, T.; Kitamura, K.; Fukuda, T.; Kikuchi, T. Purification and partial characterization of three forms of alpha-glucosidase from the fruit fly Drosophila melanogaster (1979), J. Biochem., 85, 123-130.
[Needleman 1978] Needleman, R.B.; Federoff, H.J.; Eccleshall, T.R.; Buchferer, B.; Marmur, J. Purification and characterization of an alpha-glucosidase from Saccharomyces carlsbergensis (1978), Biochemistry, 17, 4657-4661.
[Matsusaka 1977] Matsusaka, K.; Chiba, S.; Shimomura, T. Purification and substrate specificity of brewer's yeast alpha-glucosidase (1977), Agric. Biol. Chem., 41, 1917-1923.
[Yamasaki 1977c] Yamasaki, Y.; Suzuki, Y.; Ozawa, J. Certain properties of alpha-glucosidase from Mucor racemosus (1977), Agric. Biol. Chem., 41, 1559-1565.
[Suzuki 1976] Suzuki, Y.; Yuki, T.; Kishigami, T.; Abe, S. Purification and properties of extracellular alpha-glucosidase of a thermophile, Bacillus thermoglucosidius KP 1006 (1976), Biochim. Biophys. Acta, 445, 386-397.
[Yamasaki 1974] Yamasaki, Y.; Suzuki, Y. Purification and properties of alpha-glucosidase from Bacillus cereus (1974), Agric. Biol. Chem., 38, 443-454.
[Takahashi 1971] Takahashi, N.; Shimomura, T.; Chiba, S. Studies on alpha-glucosidase in rice. Part I. Isolation and some properties of alpha-glucosidase I and alpha-glucosidase II (1971), Agric. Biol. Chem., 35, 2015-2024.
[Matsui 1983] Matsui, H.; Chiba, S. Purification and some properties of pig liver acid alpha-glucosidase (1983), Agric. Biol. Chem., 47, 707-713.
[Giudicelli 1980] Giudicelli, J.; Emiliozzi, R.; Vannier, C.; de Burlet, G.; Sudaka, P. Purification by affinity chromatography and characterization of a neutral alpha-glucosidase from horse kidney (1980), Biochim. Biophys. Acta, 612, 85-96.
[Koster 1977] Koster, J.F.; Slee, R.G. Some properties of human liver acid alpha-glucosidase (1977), Biochim. Biophys. Acta, 482, 89-97.
[Chadalavada 1997] Chadalavada, D.M.; Sivakami, S. Purification and biochemical characterisation of human placental acid alpha-glucosidase (1997), Biochem. Mol. Biol. Int., 42, 1051-1061.
[Fuller 1995] Fuller, M.; van der Ploeg, A.; Reuser, A.J.J.; Anson, D.S.; Hopwood, J.J. Isolation and characterisation of a recombinant, precursor form of lysosomal acid alpha-glucosidase (1995), Eur. J. Biochem., 234, 903-909.
[Piller 1996] Piller, K.; Daniel, R.M.; Petach, H.H. Properties and stabilization of an extracellular alpha-glucosidase from the extremely thermophilic archaebacteria Thermococcus strain AN1: enzyme activity at 130¦C (1996), Biochim. Biophys. Acta, 1292, 197-205.
[Rolfsmeier 1995] Rolfsmeier, M.; Blum, P. Purification and characterization of a maltase from the extremely thermophilic crenarchaeote Sulfolobus solfataricus (1995), J. Bacteriol., 177, 482-485.
[Im 1995] Im, H.; Henson, C.A. Characterization of high pI alpha-glucosidase from germinated barley seeds: substrate specificity subsite affinities and active-site residues (1995), Carbohydr. Res., 277, 145-159.
[Yamasaki 1991] Yamasaki, Y.; Konno, H. Purification and properties of alpha-glucosidase from suspension-cultured sugar-beet cells (1991), Phytochemistry, 30, 2861-2863.
[Frandsen 2000] Frandsen, T.P.; Lok, F.; Mirgorodskaya, E.; Roepstorff, P.; Svensson, B. Purification, enzymatic characterization, and nucleotide sequence of a high-isoelectric-point alpha-glucosidase from barley malt (2000), Plant Physiol., 123, 275-286.
[Beers 1990] Beers, E.P.; Duke, S.H.; Henson, C.A. Partial characterization and subcellular localization of three alpha-glucosidase isoforms in pea (Pisum sativum L.) seedlings (1990), Plant Physiol., 94, 738-744.
[Kita 1991] Kita, A.; Matsui, H.; Somoto, A.; Kimura, A.; Takata, M.; Chiba, S. Substrate specificity and subsite affinities of crystalline alpha-glucosidase from Aspergillus niger (1991), Agric. Biol. Chem., 55, 2327-2335.
[Silva 1995] Silva, C.P.; Terra, W.R. An alpha-glucosidase from perimicrovillar membranes of Dysdercus peruvianus (hemiptera: pyrrhocoridae) midgut cells. Purification and properties (1995), Insect Biochem. Mol. Biol., 25, 487-494.
[Nakao 1994] Nakao, M.; Nakayama, T.; Harada, M.; Kakudo, A.; Ikemoto, H.; Kobayashi, S.; Shibano, Y. Purification and characterization of a Bacillus sp. SAM1606 thermostable alpha-glucosidase with transglucosylation activity (1994), Appl. Microbiol. Biotechnol., 41, 337-343.
[Saha 1991] Saha, B.C.; Zeikus, J.G. Characterization of thermostable alpha-glucosidase from Clostridium thermosulfuricum 39E (1991), Appl. Microbiol. Biotechnol., 35, 568-571.
[Kimura 1990] Kimura, A.; Takewaki, S.; Matsui, H.; Kubota, M.; Chiba, S. Allosteric properties, substrate specificity and subsite affinities of honeybee alpha-glucosidase I (1990), J. Biochem., 107, 762-768.
[De Cort 1994] De Cort, S.; Shantha Kumara, H.M.C.; Verachtert, H. Localization and characterization of alpha-glucosidase activity in Lactobacillus brevis (1994), Appl. Environ. Microbiol., 60, 3074-3078.
[Constantino 1990] Constantino, H.R.; Brown, S.H.; Kelly, R.M. Purification and characterization of an alpha-glucosidase from a hyperthermophilic archaebacterium, Pyrococcus furiosus, exhibiting a temperature optimum of 105 to 115¦C (1990), J. Bacteriol., 172, 3654-3660.
[Janda 1997] Janda, L.; Pavelka, T.; Tichy, P.; Spizek, J.; Petricek, M. Production and properties of alpha-glucosidase from the thermotolerant bacterium Thermomonospora curvata (1997), J. Appl. Microbiol., 83, 470-476.
[Nishimoto 2001] Nishimoto, M.; Kubota, M.; Tsuji, M.; Mori, H.; Kimura, A.; Matsui, H.; Chiba, S. Purification and substrate specificity of honeybee, Apis mellifera L., alpha-glucosidase III (2001), Biosci. Biotechnol. Biochem., 65, 1610-1616.
[Tanaka 2002] Tanaka, Y.; Aki, T.; Hidaka, Y.; Furuya, Y.; Kawamoto, S.; Shigeta, S.; Ono, K.; Suzuki, O. Purification and characterization of a novel fungal alpha-glucosidase from Mortierella alliacea with high starch-hydrolytic activity (2002), Biosci. Biotechnol. Biochem., 66, 2415-2423.
[Kobayashi 2003] Kobayashi, I.; Tokuda, M.; Hashimoto, H.; Konda, T.; Nakano, H.; Kitahata, S. Purification and characterization of a new type of alpha-glucosidase from Paecilomyces lilacinus that has transglucosylation activity to produce alpha-1,3- and alpha-1,2-linked oligosaccharides (2003), Biosci. Biotechnol. Biochem., 67, 29-35.
[Ter Kuile 2000] Ter Kuile, B.H.; Hrdy, I.; Sanchez, L.B.; Muller, M. Purification and specificity of two alpha-glucosidase isoforms of the parasitic protist Trichomonas vaginalis (2000), J. Eukaryot. Microbiol., 47, 440-442.
[Taylor 2001] Taylor, M.A.; Ross, H.A.; McRae, D.; Wright, F.; Viola, R.; Davies, H.V. Copy-DNA cloning and characterisation of a potato alpha-glucosidase: expression in Escherichia coli and effects of down-regulation in transgenic potato (2001), Planta, 213, 258-264.
[Okuyama 2005] Okuyama, M.; Tanimoto, Y.; Ito, T.; Anzai, A.; Mori, H.; Kimura, A.; Matsui, H.; Chiba, S. Purification and characterization of the hyper-glycosylated extracellular alpha-glucosidase from Schizosaccharomyces pombe (2005), Enzyme Microb. Technol., 37, 472-480.
[Rowe 2004] Rowe, G.E.; Margaritis, A. Enzyme kinetic properties of alpha-1,4-glucosidase in Bacillus thuringiensis (2004), Biochem. Eng. J., 17, 121-128.
[Ogawa 2006] Ogawa, M.; Nishio, T.; Minoura, K.; Uozumi, T.; Wada, M.; Hashimoto, N.; Kawachi, R.; Oku, T. Recombinant alpha-glucosidase from Aspergillus niger. Overexpression by Emericella nidulans, purification and characterization (2006), J. Appl. Glycosci., 53, 13-16.
[Andreotti 2006] Andreotti, G.; Giordano, A.; Tramice, A.; Mollo, E.; Trincone, A. Hydrolyses and transglycosylations performed by purified alpha-D-glucosidase of the marine mollusc Aplysia fasciata (2006), J. Biotechnol., 122, 274-284.
[Ezeji 2006] Ezeji, T.C.; Bahl, H. Purification, characterization, and synergistic action of phytate-resistant alpha-amylase and alpha-glucosidase from Geobacillus thermodenitrificans HRO10 (2006), J. Biotechnol., 125, 27-38.
[Ernst 2006] Ernst, H.A.; Lo Leggio, L.; Willemoes, M.; Leonard, G.; Blum, P.; Larsen, S. Structure of the Sulfolobus solfataricus alpha-glucosidase: implications for domain conservation and substrate recognition in GH31 (2006), J. Mol. Biol., 358, 1106-1124.
[Yamasaki 2005] Yamasaki, Y.; Fujimoto, M.; Kariya, J.; Konno, H. Purification and characterization of an alpha-glucosidase from germinating millet seeds (2005), Phytochemistry, 66, 851-857.
[Marin 2006] Marin, D.; Linde, D.; Lobato, M.F. Purification and biochemical characterization of an alpha-glucosidase from Xanthophyllomyces dendrorhous (2006), Yeast, 23, 117-125.
[Wongchawalit 2006] Wongchawalit, J.; Yamamoto, T.; Nakai, H.; Kim, Y.M.; Sato, N.; Nishimoto, M.; Okuyama, M.; Mori, H.; Saji, O.; Chanchao, C.; Wongsiri, S.; Surarit, R.; Svasti, J.; Chiba, S.; Kimura, A. Purification and characterization of alpha-glucosidase I from Japanese honeybee (Apis cerana japonica) and molecular cloning of its cDNA (2006), Biosci. Biotechnol. Biochem., 70, 2889-2898.
[Mohamed 2007] Mohamed, S.A.; Fahmy, A.S.; Salah, H.A. Disaccharidase activities in camel small intestine: Biochemical investigations of maltase-glucoamylase activity (2007), Comp. Biochem. Physiol. B, 146B, 124-130.
[Rolfsmeier 1998] Rolfsmeier, M.; Haseltine, C.; Bini, E.; Clark, A.; Blum, P. Molecular characterization of the alpha-glucosidase gene (malA) from the hyperthermophilic archaeon Sulfolobus solfataricus (1998), J. Bacteriol., 180, 1287-1295.
[Quezada-Calvillo 2007b] Quezada-Calvillo, R.; Robayo-Torres, C.C.; Ao, Z.; Hamaker, B.R.; Quaroni, A.; Brayer, G.D.; Sterchi, E.E.; Baker, S.S.; Nichols, B.L. Luminal substrate 'brake' on mucosal maltase-glucoamylase activity regulates total rate of starch digestion to glucose (2007), J. Pediatr. Gastroenterol. Nutr., 45, 32-43.
[Alarico 2008] Alarico, S.; da Costa, M.S.; Empadinhas, N. Molecular and physiological role of the trehalose-hydrolyzing alpha-glucosidase from Thermus thermophilus HB27 (2008), J. Bacteriol., 190, 2298-2305.
[Hall 2009] Hall, B.G.; Pikis, A.; Thompson, J. Evolution and biochemistry of family 4 glycosidases: implications for assigning enzyme function in sequence annotations (2009), Mol. Biol. Evol., 26, 2487-2497.
[da Silva 2009] da Silva, T.M.; Michelin, M.; Damasio, A.R.; Maller, A.; Almeida, F.B.; Ruller, R.; Ward, R.J.; Rosa, J.C.; Jorge, J.A.; Terenzi, H.F.; Polizeli, M.d.e..L. Purification and biochemical characterization of a novel alpha-glucosidase from Aspergillus niveus (2009), Antonie van Leeuwenhoek, 96, 569-578.
[Fonseca 2010] Fonseca, F.V.; Silva, J.R.; Samuels, R.I.; DaMatta, R.A.; Terra, W.R.; Silva, C.P. Purification and partial characterization of a midgut membrane-bound alpha-glucosidase from Quesada gigas (Hemiptera: Cicadidae) (2010), Comp. Biochem. Physiol. B, 155, 20-25.
[Zhou 2009] Zhou, C.; Xue, Y.; Zhang, Y.; Zeng, Y.; Ma, Y. Recombinant expression and characterization of Thermoanaerobacter tengcongensis thermostable alpha-glucosidase with regioselectivity for high yield isomaltooligosaccharides synthesis (2009), J. Microbiol. Biotechnol., 19, 1547-1556.
[Jones 2011] Jones, K.; Sim, L.; Mohan, S.; Kumarasamy, J.; Liu, H.; Avery, S.; Naim, H.Y.; Quezada-Calvillo, R.; Nichols, B.L.; Pinto, B.M.; Rose, D.R. Mapping the intestinal alpha-glucogenic enzyme specificities of starch digesting maltase-glucoamylase and sucrase-isomaltase (2011), Bioorg. Med. Chem., 19, 3929-3934.
[Park 2013] Park, J.E.; Park, S.H.; Woo, J.Y.; Hwang, H.S.; Cha, J.; Lee, H. Enzymatic properties of a thermostable alpha-glucosidase from acidothermophilic crenarchaeon Sulfolobus tokodaii strain 7 (2013), J. Microbiol. Biotechnol., 23, 56-63.
[Ferrer 2005] Ferrer, M.; Golyshina, O.V.; Plou, F.J.; Timmis, K.N.; Golyshin, P.N. A novel alpha-glucosidase from the acidophilic archaeon Ferroplasma acidiphilum strain Y with high transglycosylation activity and an unusual catalytic nucleophile (2005), Biochem. J., 391, 269-276.
[Nawaz 2015] Nawaz, M.; Karim, A.; Aman, A.; Marchetti, R.; Qader, S.; Molinaro, A. Continuous degradation of maltose: improvement in stability and catalytic properties of maltase (alpha-glucosidase) through immobilization using agar-agar gel as a support (2015), Bioprocess Biosyst. Eng., 38, 631-638.
[Kaewmuangmoon 2013] Kaewmuangmoon, J.; Kilaso, M.; Leartsakulpanich, U.; Kimura, K.; Kimura, A.; Chanchao, C. Expression of a secretory alpha-glucosidase II from Apis cerana indica in Pichia pastoris and its characterization (2013), BMC Biotechnol., 13, 16.
[Seo 2011] Seo, S.; Choi, K.; Hwang, S.; Kim, J.; Park, C.; Rho, J.; Cha, J. Characterization of the catalytic and kinetic properties of a thermostable Thermoplasma acidophilum alpha-glucosidase and its transglucosylation reaction with arbutin (2011), J. Mol. Catal. B, 72, 305-312 .
[Wang 2017b] Wang, S.; Wang, Q.; Zhou, Y.; Lu, Z.; Zhang, G.; Ma, Y. A new GH13 alpha-glucosidase from alkaliphilic Bacillus pseudofirmus 703 with both exo-alpha-1, 4-glucosidase and oligo-1, 6-glucosidase activities toward amylopectin (2017), Int. J. Biol. Macromol., 101, 973-982 .
[Kim 2017] Kim, N.R.; Jeong, D.W.; Ko, D.S.; Shim, J.H. Characterization of novel thermophilic alpha-glucosidase from Bifidobacterium longum (2017), Int. J. Biol. Macromol., 99, 594-599 .